A KEGG ortholog group

## Diseases
Cerebral creatine deficiency syndrome (H00849)
X-linked creatine deficiency syndrome (H02196)

## Functional classification
KEGG Orthology (KO) > Brite Hierarchies > Protein families: signaling and cellular processes > Transporters
Transporters > Solute carrier family (SLC) > SLC6: Sodium- and chloride-dependent neurotransmitter transporter

The ortholog described above: solute carrier family 6 (neurotransmitter transporter, creatine) member 8
KEGG ortholog K05041
Symbol: SLC6A8, CT1

## Genes in model organisms
Homo sapiens (human): SLC6A8
Mus musculus (house mouse): Slc6a8
Rattus norvegicus (rat): Slc6a8
Danio rerio (zebrafish): si:ch211-117c9.5, slc6a8

## Cross-references
GO: 0005309
TC: 2.A.22.3.4 2.A.22.3.5 2.A.22.3.11

## References
Sora I et al. The cloning and expression of a human creatine transporter. Biochem Biophys Res Commun 204:419-27 (1994) PMID:7945388
